LINC01191 (Homo sapiens): relations recorded in Comparative Toxicogenomics Database

LINC01191 is affected by aristolochic acid A [PMID 33212167]; butanal [PMID 26079696]; propanal [PMID 26079696]; sodium arsenite [PMID 29301061].